Text mining of the figure suggests these Homo sapiens genes: AIMP2, PTPN5, CRK, MAPK14, MAPK1, GRAP2, AHSA1, POLDIP2, MAPK11, MAPK12, MAPK13, NFKB1, MAPK8, MAPK9, MAPK10, CXCL10, CCL5

Caption: Schematic model for the chemokine responses of microglia to RV infection. The model is based on the data in the present study and previous publications (see the text for the appropriate references). RV infection of microglia is initiated by the uptake of virions into endosomal-lysosomal compartments. Although microglia allows RV uncoating and expression of virus-encoded proteins, the replication of the viral genome and the production of virus progenies are impaired. RV infection of microglia leads to the activation of cellular signaling pathways mediated by MAPKs and IκB-NF-κB, and this process is triggered at the stage after viral gene expression. NF-κB signaling, which is additively augmented by p38 activation, is crucial for the expression of CXCL10 and CCL5 in the RV-infected microglia. The ERK1/2 pathway also participates in the induction of CXCL10 expression, while it acts as a down-regulator of the excessive production of CCL5 upon RV infection.
Paper: Rabies Virus-Induced Activation of Mitogen-Activated Protein Kinase and NF-κB Signaling Pathways Regulates Expression of CXC and CC Chemokine Ligands in Microglia. Kazuo Nakamichi, et al. J Virol. 2005 Sep;79(18):11801-11812. PMC1212600, F7
Pathway figure: Schematic model for the chemokine responses of microglia to RV infection
